Chi3l4: innate immunity interactions
Curated in InnateDB. Organism: Mus musculus.

- Chi3l4 interacts with Irf8 (physical association; Chi3l4 dna). chromatin immunoprecipitation array, macrophage, ascites, PMID 21731497